Ipk2, CG13688 gene product from transcript CG13688-RA (Drosophila melanogaster)
============================================================

Lipid-related gene in the LIPID MAPS Proteome Database (LMP008989). Gene ID 33236. UniProt Q9VPR6.

Synonyms: CG13688; Dmel\CG13688; dmIpk2
Map Location: 21E2-21E2
GO function: inositol-1,4,5-trisphosphate 3-kinase activity (IDA); inositol-1,4,5-trisphosphate 6-kinase activity (IDA); inositol tetrakisphosphate 5-kinase activity (IDA)
GO process: inositol phosphate biosynthetic process (IDA); phosphorylation (IDA); positive regulation of JAK-STAT cascade (IMP)
GO component: nucleoplasm (IDA)
Domains: Inositol polyphosphate kinase